Organism: Homo sapiens
Source: UniProt keyword, keyword

Members (355):
2, ABL1, ABRAXAS1, ACTL6A, ACTR5, ACTR8, ADPRS, AGER, ALKBH1, ALKBH2, ALKBH3, ANKLE1, AP5S1, AP5Z1, APEX1, APEX2, APLF, APTX, ASCC1, ASCC2, ASCC3, ATR, ATRIP, ATRX, AUNIP, BABAM1, BABAM2, BARD1, BCCIP, BLM, BOD1L1, BRCA1, BRCA2, BRCC3, BRIP1, CDC14B, CDC5L, CDK2, CDK7, CDK9, CENPS, CENPX, CEP164, CETN2, CGAS, CHAF1A, CHAF1B, CHD1L, CHEK1, CHEK2
CINP, CLSPN, CTBP1-DT, CUL4A, CUL4B, CYREN, DCLRE1A, DCLRE1B, DCLRE1C, DDB1, DDB2, DDX11, DNA2, DTX3L, DYRK1B, EID3, ELOF1, EME1, EME2, EMSY, EPC2, ERCC1, ERCC2, ERCC3, ERCC4, ERCC5, ERCC6, ERCC6L2, ERCC8, ETAA1, EXD2, EXO1, EXO5, EXOSC10, EYA1, EYA2, EYA3, EYA4, FAAP100, FAAP20, FAAP24, FAM111A, FAN1, FANCA, FANCB, FANCC, FANCD2, FANCE, FANCF, FANCG
FANCI, FANCL, FANCM, FBH1, FBXO6, FBXW7, FEN1, FH, FOXM1, FZR1, GEN1, GTF2H1, GTF2H2, GTF2H2C, GTF2H3, GTF2H4, GTF2H5, H2AX, HDAC10, HDGFL2, HELB, HELQ, HERC2, HMGB1, HPF1, HROB, HSF1, HTATSF1, HUWE1, INIP, INO80, INO80B, INO80C, INO80D, INO80E, INTS3, JMY, KAT5, KAT7, KIN, LIG1, LIG3, LIG4, MAD2L2, MBD4, MCM8, MCM9, MCMDC2, MCRS1, MDC1
MGME1, MGMT, MLH1, MLH3, MMS19, MMS22L, MORF4L1, MORF4L2, MPG, MRE11, MRNIP, MSH2, MSH3, MSH5, MSH6, MUS81, MUTYH, NABP1, NABP2, NBN, NEIL1, NEIL2, NEIL3, NFRKB, NHEJ1, NONO, NSMCE1, NSMCE2, NSMCE3, NSMCE4A, NTHL1, NUCKS1, OGG1, OTUB1, PAGR1, PALB2, PARK7, PARP1, PARP10, PARP2, PARP3, PARP9, PARPBP, PAXIP1, PAXX, PCLAF, PCNA, PELI1, PIF1, PMS1
PMS2, PNKP, POGZ, POLB, POLD1, POLD2, POLD3, POLD4, POLDIP2, POLE, POLH, POLI, POLK, POLL, POLM, POLN, POLQ, PPP5C, PRIMPOL, PRKDC, PRMT6, PRPF19, PSMD14, PSME4, PTTG1, PWWP3A, RAD1, RAD18, RAD21, RAD23A, RAD23B, RAD50, RAD51, RAD51AP1, RAD51B, RAD51C, RAD51D, RAD52, RAD54B, RAD54L, RBBP4, RBBP8, RBX1, RECQL5, REV1, REV3L, RFWD3, RHNO1, RIF1, RNF111
RNF113A, RNF138, RNF168, RNF169, RNF8, RPA1, RPA2, RPA3, RPA4, RPS3, RRM2B, RTEL1, RUVBL1, RUVBL2, SAMHD1, SETD2, SETMAR, SETX, SFPQ, SFR1, SHLD1, SHLD2, SHLD3, SHPRH, SIRT6, SIRT7, SLF1, SLF2, SLX1B, SLX4, SMARCAD1, SMC1A, SMC3, SMC5, SMC6, SMCHD1, SMG1, SMUG1, SPIDR, SPRTN, SSRP1, STUB1, SUPT16H, SWI5, SWSAP1, TAOK1, TAOK3, TDG, TDP1, TDP2
TEX15, TEX264, TFPT, TICRR, TIMELESS, TONSL, TOPBP1, TP53BP1, TRAIP, TREX2, TRIP12, TTC5, UBE2A, UBE2B, UBE2D3, UBE2N, UBE2T, UBE2W, UBQLN4, UBR5, UCHL5, UFL1, UHRF1, UIMC1, UNG, USP1, USP10, USP28, USP47, USP51, USP7, UVRAG, UVSSA, VCP, VCPIP1, WDR48, WHR1, WRAP53, WRN, WRNIP1, XAB2, XPA, XPC, XRCC1, XRCC2, XRCC3, XRCC4, XRCC5, XRCC6, YY1
ZBTB1, ZFYVE26, ZGRF1, ZRANB3, ZSWIM7

Category: DNA repair